Pathway figure: Wnt/Beta-catenin signaling pathway in cancer development and drug resistance
Paper: Wnt/β-catenin mediated signaling pathways in cancer: recent advances, and applications in cancer therapy. Xiuzhu Wu, et al. Mol Cancer. 2025;24(NA). PMC12150590, F3
Candidate Homo sapiens genes, from OCR of the figure and alias matching: CTNNB1, APC, TSPAN1, MITF, GPX4, SP4, SEC62, FOXM1, KDM1A, EPHB2, CDK6, NINJ1, TM4SF1, RNF128, CAVIN1, PNPO, VASP, TUBB6, EZH2, LRP5, LRP6, MIF, TM7SF2, PDLIM1, RUNX1, DDX5, CDX2, PORCN, USP6NL, CKB, SETD1A, CDK12, C5AR1, TAM, FAT4

Caption: The role of Wnt/β-catenin signaling pathway in cancer development and drug resistance. This figure elucidates the molecular components and mechanisms discussed in Part 2, focusing on the role of the Wnt/β-catenin signaling pathway in cancer development. A It provides an overview of how Wnt/β-catenin signaling facilitates tumorigenesis and malignant behaviors through various mechanisms. The dark red layer highlights specific mechanisms that drive tumor progression within each pathway. As indicated in the legend, molecules located on the outer layer with yellow or blue backgrounds represent upstream or downstream regulators of the pathway, respectively. Molecules that promote or inhibit Wnt signaling, or are upregulated/downregulated by activated Wnt signaling, are denoted in red and blue text. B This section illustrates the functional locus of molecules interacting with the Wnt/β-catenin signaling via different mechanisms, excluding those related to immunotherapy resistance. The left panel summarizes molecules with mechanisms that remain unclear within the pathway. The color coding for text and backgrounds is consistent with Panel A. C This panel delineates the mechanisms by which Wnt pathway-associated molecules contribute to immunotherapy resistance, maintaining the color schemes for text and backgrounds as established in Panel A
